Possible Homo sapiens genes, matched automatically to the figure's text: TNF, IL18

Caption: Hyperhomocysteinemia (HHcy) condition is responsible for the activation of several signaling pathways which lead to harmful conditions for endothelium functionality. Firstly, HHcy creates a severe oxidative stress due to the formation of reactive intermediates (Hcy-thiolactone, Hcy persulfide etc.) which contribute to the imbalance of crucial REDOX enzyme systems (inhibition of SOD or activation of NADPH oxidases). Furthermore, HHcy and ROS activate NF-kB signaling pathway resulting in a marked inflammatory response through the production of cytokines (TNF-α, Il-1β); simultaneously pro-atherosclerotic mediators are overexpressed (ICAM-1, MCP-1, VCAM, E-selectin) contributing to the formation of atherosclerotic lesion. HHcy also activates MMPs increasing endothelium permeability which facilitates leukocyte infiltration in the underlying tissues. Furthermore, HHcy is responsible for a decrease in the bioavailability of fundamental vasodilator molecules, including NO and H2S promoting vascular hypertrophy and hypertension. In this context, H2S is able to beneficially act at different levels: H2S is a well-known ROS scavenger, thus exogenous administration of H2S-donor significantly reduces the oxidative stress, limiting the vascular inflammation. Furthermore, H2S directly reduces the Hcy plasma levels, thus preventing the activation of the downstream pathways. Finally, H2S limits the HHcy-induced hypertension and vascular hypertrophy.
Paper: Role of hydrogen sulfide in endothelial dysfunction: Pathophysiology and therapeutic approaches. Valentina Citi, et al. J Adv Res. 2021 Jan;27:99-113. PMC7728589, F5
Pathway figure: Hyperhomocysteinemia (HHcy) condition is responsible for the activation of several signaling pathways which lead to harmful conditions for endothelium functionality
